Pathway figure: A schematic representation of the accumulation of MTM SK, MTM SDK, and MTM SA by the inactivation of the mtmW gene in the MTM biosynthetic pathway
Paper: Semi-synthetic Mithramycin SA Derivatives with Improved Anti-Cancer Activity. Daniel Scott, et al. Chem Biol Drug Des. ;81(5):615-624. PMC3636171, F1
